Organism: Homo sapiens
Assembly: Heterodimer

Components:
- UBE2N (Ubiquitin-conjugating enzyme E2 N, UniProt P61088), 1 copy
- UBE2V2 (Ubiquitin-conjugating enzyme E2 variant 2, UniProt Q15819), 1 copy

EC: 2.3.2.23
Reactome: R-HSA-5682542
PDB structures: 1j7d, 4nrg, 4nr3, 3von, 4nri, 9biv, 4ONM, 4ONN, 4ONL
Evidence: physical interaction evidence used in manual assertion (ECO:0000353); intact:EBI-1031621
References: PMID 25423605, PMID 16129784, PMID 10089880, PMID 11473255, PMID 25909880

Complex: UBC13-MMS2 ubiquitin-conjugating enzyme E2 complex
Complex Portal accession: CPX-530
Also called: BLU-UBE2V2 complex; BLU-MMS2 complex; BLU-UEV2 complex; UBC13-UEV2 complex; UBC13-MMS2 complex

Implicated in the non-proteolytic regulation of signaling pathways by contributing to the addition of lysine 63-linked ubiquitin chains to proteins. Transfers the thioester-bound donor ubiquitin from UBE2N onto the UBE2V2 catalytically inactive E2 variant. The heterodimer, together with the RING ubiquitin ligase TRAF6, then catalyzes the formation of diubiquitin chains linked by isopeptide bonds between Lys-63 and the C-terminus of the next monomer in the chain. This type of ubiquitination does not lead to protein degradation by the proteasome but instead mediates error-free DNA repair and contributes to the survival of cells after DNA damage.

Properties: The interface involves the N-terminal extension alpha-helix and the L1 loop of UBE2V2, which packs against the exposed face created by beta-strands 2-4, and loops L1 and L4 of UBE2N. The interface buries a solvent accessible surface area of 1500 A2. Although UBE2V2 is structurally similar to UBE2N it has no catalytic activity but provides context-specificity to the activity of UBE2N.

Gene Ontology: positive regulation of double-strand break repair (GO:2000781); nucleus (GO:0005634); UBC13-MMS2 complex (GO:0031372); ubiquitin binding (GO:0043130); positive regulation of protein K63-linked ubiquitination (GO:1902523); transferase activity, transferring amino-acyl groups (GO:0016755); ubiquitin conjugating enzyme activity (GO:0061631)